inosine-5'-phosphate biosynthesis I

Organisms with evidence: Escherichia coli K-12 substr. MG1655, Salmonella enterica enterica serovar Typhimurium
Source: MetaCyc

Identifier: PWY-6123
Synonyms: IMP biosynthesis I
Pathway class: Inosine-5'-phosphate Biosynthesis
Part of: superpathway of purine nucleotides de novo biosynthesis II
Linked pathways: 5-amino-1-(5-phospho-β-D-ribosyl)imidazole -> 5-Aminoimidazole Ribonucleotide Biosynthesis; L-aspartate -> L-aspartate biosynthesis
Expected taxonomic range: Bacteria
Key reactions: 5-(carboxyamino)imidazole ribonucleotide synthase; N5-carboxyaminoimidazole ribonucleotide mutase; AICAR transformylase

Summary:
De novo biosynthesis of purines starts with the synthesis of IMP, which can be converted to all other purines.

In bacteria and archaea IMP is synthesized from 5-amino-1-(5-phospho-β-D-ribosyl)imidazole in 6 steps, while in eukarya the first two steps are replaced by a single reaction (see inosine-5'-phosphate biosynthesis II).

The first 4 steps of the bacterial pathway are catalyzed by individual enzymes, and the last two steps are catalyzed by a single multifunctional enzyme, AICAR transformylase / IMP cyclohydrolase, which is encoded by the purH gene.

In archaea the last two steps are catalyzes by two different enzymes (see inosine-5'-phosphate biosynthesis III).

Genetic studies indicate that in bacterial systems the majority of de novo purine biosynthetic genes are unlinked, but may act as a single unit of regulation controlled by the `purR' repressor protein.

Steps:
1. 5-amino-1-(5-phospho-β-D-ribosyl)imidazole + ATP + hydrogencarbonate => 2 H+ + N5-carboxyaminoimidazole ribonucleotide + ADP + phosphate (EC 6.3.4.18; RXN0-742)
   enzyme: 5-(carboxyamino)imidazole ribonucleotide synthase [Escherichia coli], encoded by purK (b0522); located in cytosol
2. N5-carboxyaminoimidazole ribonucleotide => 5-amino-1-(5-phospho-D-ribosyl)imidazole-4-carboxylate (EC 5.4.99.18; RXN0-743)
   enzyme: N5-carboxyaminoimidazole ribonucleotide mutase [Escherichia coli], encoded by purE (b0523); inhibited by 4-nitro-5-aminoimidazole ribonucleotide; located in cytosol
3. ATP + 5-amino-1-(5-phospho-D-ribosyl)imidazole-4-carboxylate + L-aspartate => H+ + ADP + phosphate + 5'-phosphoribosyl-4-(N-succinocarboxamide)-5-aminoimidazole (EC 6.3.2.6; SAICARSYN-RXN)
   enzyme: phosphoribosylaminoimidazole-succinocarboxamide synthase [Homo sapiens], encoded by PAICS (P22234); located in cytoplasm
   enzyme: phosphoribosylaminoimidazole-succinocarboxamide synthase [Escherichia coli], encoded by purC (b2476); inhibited by maleate (competitive), IMP (competitive); located in cytosol
   enzyme: phosphoribosylamidoimidazole-succinocarboxamide synthetase [Saccharomyces cerevisiae], encoded by ade1 (YAR015W); cofactors: Mg2+; inhibited by CTP, 5-amino-1-(5-phospho-D-ribosyl)imidazole-4-carboxamide (competitive), UTP, 5-amino-1-(5-phospho-β-D-ribosyl)imidazole (competitive)
4. 5'-phosphoribosyl-4-(N-succinocarboxamide)-5-aminoimidazole => fumarate + 5-amino-1-(5-phospho-D-ribosyl)imidazole-4-carboxamide (EC 4.3.2.2; AICARSYN-RXN)
   enzyme: 5'-phosphoribosyl-4-(N-succinocarboxamide)-5-aminoimidazole lyase [Saccharomyces cerevisiae], encoded by ade13 (YLR359W)
   enzyme: 5'-phosphoribosyl-4-(N-succinocarboxamide)-5-aminoimidazole lyase [Escherichia coli], encoded by purB (b1131); located in cytosol
   enzyme: SAICAR lyase [Methanocaldococcus jannaschii], encoded by MJ0929
   enzyme: adenylosuccinate lyase [Homo sapiens], encoded by ADSL (P30566)
5. an N10-formyltetrahydrofolate + 5-amino-1-(5-phospho-D-ribosyl)imidazole-4-carboxamide <=> a tetrahydrofolate + 5-formamido-1-(5-phospho-D-ribosyl)-imidazole-4-carboxamide (EC 2.1.2.3; AICARTRANSFORM-RXN)
   enzyme: phosphoribosylaminoimidazolecarboxamide formyltransferase [Saccharomyces cerevisiae], encoded by ADE17 (YMR120C), ADE16 (YLR028C)
   enzyme: aminoimidazole carboxamide ribonucleotide formyltransferase [Homo sapiens], encoded by ATIC (OK/SW-cl.86)
   enzyme: AICAR transformylase [Escherichia coli], encoded by purH (b4006); located in cytosol
6. 5-formamido-1-(5-phospho-D-ribosyl)-imidazole-4-carboxamide <=> IMP + H2O (EC 3.5.4.10; IMPCYCLOHYDROLASE-RXN)
   enzyme: inosine monophosphate cyclohydrolase [Saccharomyces cerevisiae], encoded by ADE16 (YLR028C), ADE17 (YMR120C)
   enzyme: inosine monophosphate cyclohydrolase [Methanocaldococcus jannaschii], encoded by purO (MJ0626)
   enzyme: IMP cyclohydrolase [Escherichia coli], encoded by purH (b4006); located in cytosol
   enzyme: IMP cyclohydrolase [Homo sapiens], encoded by ATIC (OK/SW-cl.86)

Genes (14): purK, purE, PAICS, purC, ade1, ade13, purB, MJ0929, ADSL, ADE17, ATIC, ADE16, purH, purO
